Pathway: L-lysine biosynthesis via DAP pathway
Organism: Streptomyces avermitilis (strain ATCC 31267 / DSM 46492 / JCM 5070 / NBRC 14893 / NCIMB 12804 / NRRL 8165 / MA-4680)

Class: Amino-acid biosynthesis

Sub-pathway: (S)-tetrahydrodipicolinate from L-aspartate
Step 4 of 4: 4-hydroxy-tetrahydrodipicolinate reductase, gene dapB (SAV_2521), UniProt Q82K82, EC 1.17.1.8
  (S)-2,3,4,5-tetrahydrodipicolinate + NAD(+) + H2O = (2S,4S)-4-hydroxy-2,3,4,5-tetrahydrodipicolinate + NADH + H(+) [RHEA:35323]
  (S)-2,3,4,5-tetrahydrodipicolinate + NADP(+) + H2O = (2S,4S)-4-hydroxy-2,3,4,5-tetrahydrodipicolinate + NADPH + H(+) [RHEA:35331]
  Location: Cytoplasm
  Evidence for the pathway: by sequence model
